ITR2 (SGD:S000005463)
Organism: Saccharomyces cerevisiae S288C
Type: Gene Ontology causal activity model

Annotated activities:
- ITR2 acts in myo-inositol transport [mutant phenotype: PMID 2040626]
- ITR2 has myo-inositol transmembrane transporter activity [mutant phenotype: PMID 2040626]
Other statements:
- ITR2 (located in cell periphery) [high throughput direct assay: PMID 26928762]
- ITR2 (located in fungal-type vacuole) [high throughput direct assay: PMID 26928762]
- ITR2 (located in plasma membrane) [direct assay: PMID 16233524]